ent-cassa-12,15-diene-3alpha-ol (cpd28864) in ModelSEED biochemistry

formula C20H32O, charge 0, mass 288.472

Synonyms: ent-cassadiene-3alpha-ol

Formed in:
- ent-cassa-12,15-diene <=> ent-cassa-12,15-diene-3alpha-ol (rxn28863)
Consumed in:
- ent-cassa-12,15-diene-3alpha-ol <=> ent-cassa-12,15-diene-3alpha-ol-11-keto (rxn28860)